MNXR179506: RXN-774

Reaction: 6-deoxycathasterone + O2 = 6-deoxoteasterone
Not balanced or not checked.
Compounds:
- 6-deoxycathasterone (MNXM1371645; chebi:20714), C28H50O2, charge 0, SMILES CC(C)[C@H](C)C[C@H](O)[C@@H](C)[C@H]1CC[C@H]2[C@@H]3CC[C@H]4C[C@@H](O)CC[C@]4(C)[C@H]3CC[C@]12C
- O2 (MNXM735438; chebi:15379), O2, charge 0, SMILES O=O
- 6-deoxoteasterone (MNXM735212; chebi:20716), C28H50O3, charge 0, SMILES CC(C)[C@H](C)[C@@H](O)[C@H](O)[C@@H](C)[C@H]1CC[C@H]2[C@@H]3CC[C@H]4C[C@@H](O)CC[C@]4(C)[C@H]3CC[C@]12C

The same reaction in each source database:
- ModelSEED rxn30926 (RXN-774; reac_974): O2 + 6-Deoxocathasterone = 6-Deoxoteasterone
